SARS-CoV-2 altering angiogenesis via NRP1
Homo sapiens pathway, WikiPathways WP5065
Classified as: COVID-19; disease pathway; severe acute respiratory syndrome

Mechanism of how the SARS-cov-2 virus is involved in altering angiogenesis and how NRP1 might play a role as an entry factor for the virus.

How the pathway is wired (the order is not curated; it follows the arrows of the diagram):
1. Surface glycoprotein S -> ACE2
2. Surface glycoprotein S + FURIN [host cell] => S2
3. Surface glycoprotein S + FURIN [host cell] => S1
4. S2 stimulates [Membrane fusion] [host cell]
5. S1 binds NRP1 (PMID 32869019)
6. NRP1 binds KDR:NRP1 complex (inhibited by S1)
7. KDR:NRP1 complex stimulates [Angiogenesis] [host cell]
8. VEGFA binds NRP1 (inhibited by S1; PMID 33442700)

Members (6): FURIN, S, NRP1, KDR, ACE2, VEGFA

Linked pathways: Angiogenesis; Membrane fusion
Diagram labels: SARS-CoV-2; Host cell
Literature for components:
- FURIN: PMID 33395426, 33458558, 33442700
- [Angiogenesis]: PMID 33395426, 33082294, 9529250
References:
- Mayi BS et al. (2021) The role of Neuropilin-1 in COVID-19. PLoS Pathog. PMID 33395426
- McFarland AJ et al. (2021) Neurobiology of SARS-CoV-2 interactions with the peripheral nervous system: implications for COVID-19 and pain. Pain Rep. PMID 33458558
- Li ZL et al. (2021) Neuropilin-1 Assists SARS-CoV-2 Infection by Stimulating the Separation of Spike Protein Domains S1 and S2. bioRxiv. PMID 33442700
- Daly JL et al. (2020) Neuropilin-1 is a host factor for SARS-CoV-2 infection. Science. PMID 33082294
- Soker S et al. (1998) Neuropilin-1 is expressed by endothelial and tumor cells as an isoform-specific receptor for vascular endothelial growth factor. Cell. PMID 9529250
- Moutal A et al. (2020) SARS-CoV-2 Spike protein co-opts VEGF-A/Neuropilin-1 receptor signaling to induce analgesia. bioRxiv. PMID 32869019